AURKAIP1 (Homo sapiens): relations recorded in PhosphoSitePlus

AURKAIP1 has its phosphorylation controlled by AURKA [PMID 17957726, 24719451].